MNXR123268: tRNA-queuosine glutamyltransferase

Reaction: diphosphate (MNXM11) + 2 H(+) (MNXM1) + glutamyl-queuosine34 in tRNAAsp (MNXM22245) + AMP (MNXM728294) = ATP (MNXM3) + queuosine34 in tRNAAsp (MNXM729084) + L-glutamate (MNXM741173)
Mass and charge balanced.
EC numbers: 2.4.1.M62

The same reaction in each source database:
- MetaCyc RXN0-5422 (tRNA-queuosine glutamyltransferase): queuosine34 in tRNAAsp + ATP + L-glutamate => glutamyl-queuosine34 in tRNAAsp + AMP + diphosphate + 2 H+
